Pathway figure: Gene networks involved in the analyses of males with HCB exposure
Paper: Identification of sex-specific DNA methylation changes driven by specific chemicals in cord blood in a Faroese birth cohort. Yuet-Kin Leung, et al. Epigenetics. 2018;13(3):290-300. PMC5997167, F3
Possible Homo sapiens genes, matched automatically to the figure's text: GLA, ACD, NANOG, PCGF2

Caption: Gene networks involved in the analyses of males with HCB exposure. The genes neighboring the significant CpG sites (with greater than 100% change of beta value per unit of HCB change and with more than 1 significant CpG site per gene) were subjected to pathway analyses. Left panel shows the top network involved: gene expression, reproductive system development and function, cell-to-cell signaling and interaction. Right panel shows the next top network involving cellular function and maintenance, cancer, organismal injury and abnormalities.
